Ortholog: intercellular adhesion molecule 1
KEGG ortholog K06490
Symbol: ICAM1, CD54

Pathways:
- NF-kappa B signaling pathway (map04064)
- Cell adhesion molecules (map04514)
- IgSF CAM signaling (map04517)
- Integrin signaling (map04518)
- Natural killer cell mediated cytotoxicity (map04650)
- TNF signaling pathway (map04668)
- Leukocyte transendothelial migration (map04670)
- AGE-RAGE signaling pathway in diabetic complications (map04933)
- African trypanosomiasis (map05143)
- Malaria (map05144)
- Staphylococcus aureus infection (map05150)
- Influenza A (map05164)
- Human T-cell leukemia virus 1 infection (map05166)
- Kaposi sarcoma-associated herpesvirus infection (map05167)
- Epstein-Barr virus infection (map05169)
- Rheumatoid arthritis (map05323)
- Viral myocarditis (map05416)
- Lipid and atherosclerosis (map05417)
- Fluid shear stress and atherosclerosis (map05418)

Diseases:
- Allograft rejection (H00083)
- Malaria (H00361)

Functional classification:
- KEGG Orthology (KO) > Brite Hierarchies > Protein families: signaling and cellular processes > Exosome
- KEGG Orthology (KO) > Brite Hierarchies > Protein families: signaling and cellular processes > Cell adhesion molecules
- KEGG Orthology (KO) > Brite Hierarchies > Protein families: signaling and cellular processes > CD molecules
- KEGG Orthology (KO) > Brite Hierarchies > Protein families: signaling and cellular processes > Glycosaminoglycan binding proteins
- KEGG Orthology (KO) > Brite Hierarchies > Protein families: signaling and cellular processes > Lectins
- Exosome > Exosomal proteins > Proteins found in most exosomes
- Cell adhesion molecules > Immunoglobulin superfamily > ICAM
- CD molecules > Proteins
- Glycosaminoglycan binding proteins > Hyaluronan > Cell surface receptors
- Lectins > I-type lectins (Siglecs)

Genes in model organisms:
- Homo sapiens (human): ICAM1
- Mus musculus (house mouse): Icam1
- Rattus norvegicus (rat): Icam1

References:
- Simmons D et al. ICAM, an adhesion ligand of LFA-1, is homologous to the neural cell adhesion molecule NCAM. Nature 331:624-7 (1988) PMID:3340213
- Braun M et al. Cellular adhesion molecules on vascular smooth muscle cells. Cardiovasc Res 41:395-401 (1999) doi:10.1016/S0008-6363(98)00302-2
